Automatic matches of the figure's words to Homo sapiens gene names (unchecked): MYD88, IRAK1, IRAK4, TRAF6, TAB2, NLRP3, GSDMD, FADD, CASP8, NEK7, CASP1

Caption: Schematic illustration of the mechanism regulating NLRP3 inflammasome activation in canonical, non-canonical, and alternate pathway. Optimal activation of NLRP3 requires two steps. The first step is priming, which is initiated by extracellular PAMPs and endogenous cytokines by the PRRs, which then upregulates the NF-κB-mediated transcription of NLRP3, pro-IL-1β, and pro-IL-18. The second step is activation, which includes canonical and non-canonical pathways. The canonical pathway is triggered by multiple pathogens and inflammatory agents through a combination of important and related events such as activation of the purinergic receptor P2X7 by ATP, cathepsin release following lysozyme rupture, opening of Ca2+ channels to allow ion flux, mitochondrial dysfunction, ROS formation, Golgi apparatus disassembly, and endoplasmic reticulum stress. Once activated, oligomerization of the NLRP3 inflammasome is thought to induce conformational changes that generate active caspase-1, which converts pro-pro-IL-1β and pro-IL-18 to mature bioactive IL-1β and IL-18. Additionally, Casp1 cleaves the protein gasdermin D to generate N-terminal gasdermin D to form pores, allowing IL-1β and IL-18 to leave the cell and effectively execute a highly inflammatory form of cell death that is termed pyroptosis. In the non-canonical pathway, intracellular LPS is directly recognized by the CARD domain of caspase-11 in mice and caspase-4/5 in humans, ultimately leading to IL-1β and IL-18 release through the activation of the NLRP3-ASC-Casp1 pathway. The alternative pathway of activation is caused by TLR4 agonists like LPS, which activates the TLR4-TRIF-RIPK1-FADD-Casp8 signaling pathway. Casp8 activates the NLRP3 inflammasome but lacks ASC speck formation, pyroptosis induction, or K+ efflux
Paper: NLRP3 Inflammasome Inhibitors for Antiepileptogenic Drug Discovery and Development. Inamul Haque, et al. Int J Mol Sci. 2024 Jun;25(11). PMC11172514, F1
Pathway figure: The mechanism regulating NLRP3 inflammasome activation in canonical, non-canonical, and alternate pathway
